Pathway: glycolysis
Organism: Clostridium kluyveri (strain NBRC 12016)

Class: Carbohydrate degradation

Sub-pathway: pyruvate from D-glyceraldehyde 3-phosphate
Step 2 of 5: Phosphoglycerate kinase, gene pgk (CKR_2988), UniProt B9E6B4, EC 2.7.2.3
  (2R)-3-phosphoglycerate + ATP = (2R)-3-phospho-glyceroyl phosphate + ADP [RHEA:14801]
  Location: Cytoplasm
  Evidence for the pathway: by sequence model
Step 4 of 5: Enolase, gene eno (CKR_2985), UniProt B9E6B1, EC 4.2.1.11
  (2R)-2-phosphoglycerate = phosphoenolpyruvate + H2O [RHEA:10164]
  Cofactors: Mg(2+)
  Location: Cytoplasm. Secreted. Cell surface
  Evidence for the pathway: by sequence model
